# MTMR2
Type: protein
Organism: Homo sapiens
Identifier: Q13614
Protein name: Phosphatidylinositol-3,5-bisphosphate 3-phosphatase MTMR2

Targets:
1. MTMR2 up-regulates the quantity of 1-phosphatidyl-1D-myo-inositol(1-) (small molecule) by chemical modification. PMID 18429927
2. MTMR2 down-regulates the quantity of 1-phosphatidyl-1D-myo-inositol 3-phosphate(3-) (small molecule) by chemical modification. PMID 18429927